peroxin-7
KEGG ortholog K13341
Symbol: PEX7, PTS2R

## Pathways
Peroxisome (map04146)
Peroxisome - yeast (map04149)

## Diseases
Refsum disease (H00075)
Neonatal adrenoleukodystrophy (H00177)
Peroxisome biogenesis disorder (H00205)
Rhizomelic chondrodysplasia punctata (H00207)

## Genes in model organisms
Homo sapiens (human): PEX7
Mus musculus (house mouse): Pex7
Drosophila melanogaster (fruit fly): Pex7
Saccharomyces cerevisiae (budding yeast): PEX7
Arabidopsis thaliana (thale cress): PEX7
Rattus norvegicus (rat): Pex7
Danio rerio (zebrafish): pex7
Schizosaccharomyces pombe (fission yeast): pex7
Oryza sativa japonica (Japanese rice): 4328861

## Cross-references
TC: 3.A.20.1

## References
van den Brink DM et al. Identification of PEX7 as the second gene involved in Refsum disease. Am J Hum Genet 72:471-7 (2003) doi:10.1086/346093
Woodward AW and Bartel B. The Arabidopsis peroxisomal targeting signal type 2 receptor PEX7 is necessary for peroxisome function and dependent on PEX5. Mol Biol Cell 16:573-83 (2005) doi:10.1091/mbc.E04-05-0422
